Reaction class: N1a-N2b:*-C2b:C1b-C1b
KEGG reaction class RC01859 (atom-type changes at the reaction centre, the different atoms and the matched atoms)

Substrate-product pairs:
* 1,3-Diaminopropane / Dehydrospermidine
* Dopamine / Miraxanthin-V
* 3-Methoxytyramine / 3-Methoxytyramine-betaxanthin
* [eIF5A-precursor]-lysine / N-(4-Aminobutylidene)-[eIF5A-precursor]-lysine

Reactions:
* Dehydrospermidine + [eIF5A-precursor]-lysine <=> N-(4-Aminobutylidene)-[eIF5A-precursor]-lysine + 1,3-Diaminopropane (R07479)
* N-(4-Aminobutylidene)-[eIF5A-precursor]-lysine + [eIF5A-precursor]-lysine <=> N-(4-Aminobutylidene)-[eIF5A-precursor]-lysine + [eIF5A-precursor]-lysine (R07480)
* 3-Methoxytyramine + Betalamic acid <=> 3-Methoxytyramine-betaxanthin + H2O (R08831)
* Dopamine + Betalamic acid <=> Miraxanthin-V + H2O (R08835)

Pathways:
* Betalain biosynthesis (rn00965)
* Biosynthesis of secondary metabolites (rn01110)
